Relations of Homo sapiens UQCRH in Comparative Toxicogenomics Database, through Pathway Commons
Pathway Commons computed the links between genes from records about chemicals. Many just mean that two genes share a chemical or a treatment in the cited papers.

UQCRH has its expression controlled by NAT10 [PMID 35877022].
UQCRH has its state changed by AQP7 [PMID 11972053, 32406909]; AQP9 [PMID 11972053, 19341753, 32406909]; AS3MT [PMID 28537708, 32406909]; CTSL [PMID 23968587, 32406909]; GSTO1 [PMID 16930657, 32406909]; PNP [PMID 12928150, 19248796, 32406909]; SLCO1B1 [PMID 16479312, 32406909].
UQCRH is affected by 2-methylcholine [PMID 21179406]; 4-hydroxyphenyl retinamide [PMID 16570282]; 5-fluorouracil [PMID 34151400]; 5-methyl-4-oxido-2-pyrazin-4-iumcarboxylic acid [PMID 25352640]; Arsenic Trioxide [PMID 25258189]; CD437 [PMID 12958071]; Copper [PMID 24690739]; Lactic Acid [PMID 30851411]; Resveratrol [PMID 23557933]; Selenium [PMID 19244175]; arsenite(3-) [PMID 32406909]; atrazine [PMID 22378314]; bilirubin IXalpha [PMID 20196124]; bisphenol A [PMID 30903817]; cadmium atom [PMID 35301059]; chloropicrin [PMID 26352163]; dicrotophos [PMID 28302478]; disulfiram [PMID 24690739]; doxorubicin [PMID 18510171, 26873546, 29803840]; hydrogen peroxide [PMID 21179406]; ivermectin [PMID 32959892]; ochratoxin A [PMID 17316727]; paracetamol [PMID 31059760]; thapsigargin [PMID 22378314]; tunicamycin [PMID 22378314].
UQCRH is affected by zoledronic acid [PMID 28871336].
UQCRH is in a complex with G3BP1.